# Decarboxylase tpcK (gene TPCK, UniProt Q4WQY7, HMDBP12603); also called Trypacidin synthesis protein K

Organism: Aspergillus fumigatus Af293
EC: 4.1.1.-
Specific function: Decarboxylase; part of the gene cluster that mediates the biosynthesis of trypacidin, a mycotoxin with antiprotozoal activity and that plays a role in the infection process (PubMed:26278536, PubMed:26242966). The pathway begins with the synthesis of atrochrysone thioester by the polyketide synthase (PKS) tpcC (PubMed:26242966). The atrochrysone carboxyl ACP thioesterase tpcB then breaks the thioester bond and releases the atrochrysone carboxylic acid from tpcC (PubMed:26242966). The decarboxylase tpcK converts atrochrysone carboxylic acid to atrochrysone which is further reduced into emodin anthrone (PubMed:26242966). The next step is performed by the emodin anthrone oxygenase tpcL that catalyzes the oxidation of emodin anthrone to emodin (PubMed:26242966). Emodin O-methyltransferase encoded by tpcA catalyzes methylation of the 8-hydroxy group of emodin to form questin (PubMed:26242966). Ring cleavage of questin by questin oxidase tpcI leads to desmethylsulochrin via several intermediates including questin epoxide (By similarity). Another methylation step catalyzed by tpcM leads to the formation of sulochrin which is further converted to monomethylsulfochrin by tpcH. Finally, the tpcJ catalyzes the conversion of monomethylsulfochrin to trypacidin (PubMed:26242966). Trypacidin is toxic for human pulmonary and bronchial epithelial cells by initiating the intracellular formation of nitric oxide (NO) and hydrogen peroxide (H(2)O(2)), thus triggering host necrotic cell death (PubMed:22319557). The trypacidin pathway is also able to produce endocrocin via a distinct route from the endocrocin Enc pathway (PubMed:26242966).
Domains: EthD (PF07110)

## Associated metabolites
Anthrone

## Gene Ontology
Biological process: secondary metabolite biosynthetic process
Molecular function: oxidoreductase activity; lyase activity

## References
PMID 16372009, PMID 22319557, PMID 26278536, PMID 26242966